MNXR135814: Fe-enterobactin reduction (Fe(III)-unloading)

Reaction: FMNH2 (MNXM1107623) + 10 H(+) (MNXM1) + 2 Fe(III)-enterobactin (MNXM730708) = FMN (MNXM1364147) + 2 Fe(2+) (MNXM1370983) + 2 enterobactin (MNXM883)
Mass and charge balanced.
Compounds:
- FMNH2 (MNXM1107623; chebi:57618), C17H21N4O9P, charge -2, SMILES CC1=C(C)C=C2C(=C1)NC1=C(NC(=O)NC1=O)N2C[C@H](O)[C@H](O)[C@H](O)COP(=O)([O-])[O-]
- H(+) (MNXM1; mnx:PROTON), H, charge 1, SMILES [H+]
- Fe(III)-enterobactin (MNXM730708; chebi:28199), C30H21FeN3O15, charge -3, SMILES O=C1N[C@H]2COC(=O)[C@@H]3COC(=O)[C@H](COC2=O)NC(=O)C2=C4O[Fe-3]56(OC7=CC=CC1=C7O5)(OC1=CC=CC(=C1O6)C(=O)N3)OC4=CC=C2
- FMN (MNXM1364147; chebi:17621), C17H21N4O9P, charge 0, SMILES CC1=C(C)C=C2C(=C1)N=C1C(=O)NC(=O)N=C1N2C[C@H](O)[C@H](O)[C@H](O)COP(=O)(O)O
- Fe(2+) (MNXM1370983; chebi:29033), Fe, charge 2, SMILES [Fe+2]
- enterobactin (MNXM883; chebi:77805), C30H26N3O15, charge -1, SMILES O=C(N[C@H]1COC(=O)[C@@H](NC(=O)C2=CC=CC(O)=C2O)COC(=O)[C@@H](NC(=O)C2=C(O)C(O)=CC=C2)COC1=O)C1=CC=CC(O)=C1[O-]

The same reaction in each source database:
- ModelSEED rxn08504 (Fe-enterobactin reduction (Fe(III)-unloading); FEENTERR2): FMNH2 + 2 Fe-enterochlin = FMN + 2 H+ + 2 Enterobactin + 2 Fe+2
